Organism: Danio rerio

Receptors in cell-cell communication lists:
kremen1: listed by ConnectomeDB2025; inferred from the human pair; PMID 12527209, 23484855
lrp6: listed by ConnectomeDB2025; inferred from the human pair; PMID 11357136, 11742004, 12527209

Ligand: dkk2